ADP-L-glycero-beta-D-manno-heptose biosynthesis in Serratia proteamaculans (strain 568)

Class: Nucleotide-sugar biosynthesis

Sub-pathway: ADP-L-glycero-beta-D-manno-heptose from D-glycero-beta-D-manno-heptose 7-phosphate
Step 1 of 4: Bifunctional protein HldE, gene hldE (Spro_4289), UniProt A8GJU3, EC 2.7.1.167, 2.7.7.70
  D-glycero-beta-D-manno-heptose 7-phosphate + ATP = D-glycero-beta-D-manno-heptose 1,7-bisphosphate + ADP + H(+) [RHEA:27473]
  D-glycero-beta-D-manno-heptose 1-phosphate + ATP + H(+) = ADP-D-glycero-beta-D-manno-heptose + diphosphate [RHEA:27465]
  Evidence for the pathway: by sequence model
Step 3 of 4: Bifunctional protein HldE, gene hldE (Spro_4289), UniProt A8GJU3, EC 2.7.1.167, 2.7.7.70
  D-glycero-beta-D-manno-heptose 7-phosphate + ATP = D-glycero-beta-D-manno-heptose 1,7-bisphosphate + ADP + H(+) [RHEA:27473]
  D-glycero-beta-D-manno-heptose 1-phosphate + ATP + H(+) = ADP-D-glycero-beta-D-manno-heptose + diphosphate [RHEA:27465]
  Function: Catalyzes the phosphorylation of D-glycero-D-manno-heptose 7-phosphate at the C-1 position to selectively form D-glycero-beta-D-manno-heptose-1,7-bisphosphate.
  Function: Catalyzes the ADP transfer from ATP to D-glycero-beta-D-manno-heptose 1-phosphate, yielding ADP-D-glycero-beta-D-manno-heptose.
  Evidence for the pathway: by sequence model
Step 4 of 4: ADP-L-glycero-D-manno-heptose-6-epimerase, gene hldD (Spro_4825), UniProt A8GLC8, EC 5.1.3.20
  ADP-D-glycero-beta-D-manno-heptose = ADP-L-glycero-beta-D-manno-heptose [RHEA:17577]
  Cofactors: NADP(+)
  Function: Catalyzes the interconversion between ADP-D-glycero-beta-D-manno-heptose and ADP-L-glycero-beta-D-manno-heptose via an epimerization at carbon 6 of the heptose.
  Evidence for the pathway: by sequence model
